FOXO4 (forkhead box O4)
Homo sapiens, CollecTRI2

Regulator class: DNA-binding transcription factor
Content: signed links from curated resources and from text mining of abstracts (ExTRI2); counts in brackets are statements of an increase or a decrease

Activated targets (52):
- ACAN (aggrecan): ExTRI2; PMID 29457374
- APC2 (APC regulator of Wnt signaling pathway 2): ExTRI2; PMID 34631691
- ARG1 (arginase 1): ExTRI2 (5 up, 0 down); PMID 26438688, 37422776
- ATF5 (activating transcription factor 5): ExTRI2; PMID 21715304
- BAX (BCL2 associated X, apoptosis regulator): ExTRI2; PMID 26780985
- BCL2L11 (BCL2 like 11): ExTRI2, TFactS, GEREDB, NTNU Curated, DoRothEA_A (10 up, 1 down); PMID 15824087, 26780985, 21858169, 17667983, 23707940, 26715362, 24376685
- BCL6 (BCL6 transcription repressor): TRRUST, TFactS, DoRothEA_A (3 up, 0 down); PMID 11777915
- CASP3 (caspase 3): ExTRI2 (3 up, 0 down); PMID 16288037, 31708788, 35530114, 26780985
- CAT (catalase): ExTRI2 (2 up, 0 down); PMID 36075446, 20348951
- CCNG2 (cyclin G2): TFactS; PMID 014966295
- CD163 (CD163 molecule): ExTRI2; PMID 37422776
- CDKN1A (cyclin dependent kinase inhibitor 1A): ExTRI2, DoRothEA_A (7 up, 0 down); PMID 31866399, 35481640, 32149459, 16908841, 23707940, 34954873
- CDKN1B (cyclin dependent kinase inhibitor 1B): ExTRI2, GOA, GEREDB, DoRothEA_A (5 up, 1 down); PMID 15905404, 15688030, 20570964, 26797321, 27121343, 23029137, 18794148, 21618578
- CDKN2B (cyclin dependent kinase inhibitor 2B): ExTRI2; PMID 16908841
- CLDN1 (claudin 1): ExTRI2; PMID 19560465
- CREB1 (cAMP responsive element binding protein 1): ExTRI2, TRRUST; PMID 20136501
- CYCS (cytochrome c, somatic): ExTRI2; PMID 26780985
- DCDC2 (doublecortin domain containing 2): ExTRI2 (2 up, 0 down); PMID 37861000
- DCTN6 (dynactin subunit 6): ExTRI2 (3 up, 1 down); PMID 15688030, 26797321, 26715362, 23707940, 18794148
- FABP4 (fatty acid binding protein 4): ExTRI2; PMID 35676609
- FASLG (Fas ligand): ExTRI2; PMID 23707940, 26715362
- FBXO32 (F-box protein 32): ExTRI2, TFactS, SIGNOR (5 up, 0 down); PMID 18701653, 21798082, 16870627
- FPR2 (formyl peptide receptor 2): ExTRI2 (2 up, 0 down); PMID 37422776
- GADD45A (growth arrest and DNA damage inducible alpha): TFactS, DoRothEA_A; PMID 12048180
- GUCY1A1 (guanylate cyclase 1 soluble subunit alpha 1): ExTRI2; PMID 35089807
- GUCY1B1 (guanylate cyclase 1 soluble subunit beta 1): ExTRI2 (2 up, 0 down); PMID 35089807
- HMOX1 (heme oxygenase 1): ExTRI2; PMID 36075446
- HPSE (heparanase): ExTRI2 (3 up, 0 down); PMID 21461610
- IDH1 (isocitrate dehydrogenase (NADP(+)) 1): SIGNOR (4 up, 0 down); PMID 25648147
- IFNB1 (interferon beta 1): ExTRI2; PMID 26237181
- IGFBP1 (insulin like growth factor binding protein 1): TFactS, GOA, DoRothEA_A; PMID 11689711, 10217147
- MMP2 (matrix metallopeptidase 2): ExTRI2; PMID 30610793
- MMP9 (matrix metallopeptidase 9): ExTRI2, GEREDB (6 up, 0 down); PMID 17242183, 30610793
- NR1H3 (nuclear receptor subfamily 1 group H member 3): ExTRI2; PMID 20037138
- PPARG (peroxisome proliferator activated receptor gamma): ExTRI2; PMID 35676609
- PPARGC1A (PPARG coactivator 1 alpha): ExTRI2, TFactS, DoRothEA_A (3 up, 0 down); PMID 17390079, 38013448
- PSMD11 (proteasome 26S subunit, non-ATPase 11): ExTRI2, TRRUST; PMID 22972301, 29457374
- PTEN (phosphatase and tensin homolog): ExTRI2; PMID 24376685
- PTGS2 (prostaglandin-endoperoxide synthase 2): ExTRI2; PMID 22112832
- RB1 (RB transcriptional corepressor 1): ExTRI2; PMID 11884591
- RBL2 (RB transcriptional corepressor like 2): ExTRI2, TFactS, DoRothEA_A (3 up, 0 down); PMID 11884591
- SERPINE1 (serpin family E member 1): ExTRI2, GEREDB, NTNU Curated (8 up, 0 down); PMID 20136501
- SGCA (sarcoglycan alpha): ExTRI2; PMID 35089807
- SGCB (sarcoglycan beta): ExTRI2 (2 up, 0 down); PMID 35089807
- SOD1 (superoxide dismutase 1): ExTRI2; PMID 36075446
- SOD2 (superoxide dismutase 2): ExTRI2, TRRUST, DoRothEA_A (9 up, 0 down); PMID 21536589, 20348951, 24040102, 23029137, 24984152
- SOX9 (SRY-box transcription factor 9): ExTRI2 (5 up, 1 down); PMID 33577016, 29457374
- SYNE3 (spectrin repeat containing nuclear envelope family member 3): ExTRI2; PMID 30972207
- TJP1 (tight junction protein 1): ExTRI2 (2 up, 1 down); PMID 19560465, 33798806, 23292333
- TNFSF10 (TNF superfamily member 10): TRRUST, DoRothEA_A (2 up, 0 down); PMID 23630076
- TRIM63 (tripartite motif containing 63): ExTRI2, SIGNOR (3 up, 0 down); PMID 21798082, 16870627
- UCP3 (uncoupling protein 3): ExTRI2 (3 up, 0 down); PMID 31158782

Repressed targets (57):
- GLS (glutaminase): ExTRI2; PMID 32519817
- CHUK (component of inhibitor of nuclear factor kappa B kinase complex): ExTRI2; PMID 33798806
- OCLN (occludin): ExTRI2 (1 up, 1 down); PMID 33798806, 23292333
- PGC (progastricsin): ExTRI2; PMID 24983969
- MTOR (mechanistic target of rapamycin kinase): ExTRI2 (1 up, 1 down); PMID 21715304, 23321675
- CCND1 (cyclin D1): ExTRI2; PMID 26715362, 34552711
- ANXA8L1 (annexin A8 like 1): GEREDB; PMID 19376120
- BCL2 (BCL2 apoptosis regulator): ExTRI2 (0 up, 2 down); PMID 36476488
- AKT1 (AKT serine/threonine kinase 1): ExTRI2 (0 up, 2 down); PMID 15688030
- SOX2 (SRY-box transcription factor 2): ExTRI2; PMID 34631691
- SIRT1 (sirtuin 1): ExTRI2; PMID 31396850, 21858169
- TAT (tyrosine aminotransferase): ExTRI2 (0 up, 4 down); PMID 28699853
- EPCAM (epithelial cell adhesion molecule): ExTRI2; PMID 35805009
- TNF (tumor necrosis factor): ExTRI2 (0 up, 2 down); PMID 33798806, 19560465
- TRAF3IP2 (TRAF3 interacting protein 2): ExTRI2; PMID 35441794
- CYP51A1 (cytochrome P450 family 51 subfamily A member 1): ExTRI2, NTNU Curated (2 up, 3 down); PMID 24353279, 20037138
- VEGFA (vascular endothelial growth factor A): ExTRI2, GEREDB (0 up, 2 down); PMID 12761217
- BGLAP (bone gamma-carboxyglutamate protein): ExTRI2; PMID 35676609
- IL6 (interleukin 6): ExTRI2 (1 up, 3 down); PMID 22005198, 32820304, 33798806
- CDH1 (cadherin 1): ExTRI2; PMID 30643063
- CDH2 (cadherin 2): ExTRI2; PMID 30643063
- IFNG (interferon gamma): ExTRI2; PMID 19560465
- ABCG1 (ATP binding cassette subfamily G member 1): ExTRI2; PMID 34631691
- LDHA (lactate dehydrogenase A): ExTRI2; PMID 33463054
- CCNE2 (cyclin E2): ExTRI2; PMID 33288583
- BNIP3 (BCL2 interacting protein 3): ExTRI2; PMID 35530114
- C1QTNF3 (C1q and TNF related 3): ExTRI2 (1 up, 2 down); PMID 35196182
- IKBKB (inhibitor of nuclear factor kappa B kinase subunit beta): ExTRI2; PMID 33798806
- VIM (vimentin): ExTRI2 (0 up, 2 down); PMID 24886657, 30643063
- GPT (glutamic--pyruvic transaminase): ExTRI2; PMID 33798806
- MAGEB6 (MAGE family member B6): ExTRI2; PMID 37002972
- CAMK2N1 (calcium/calmodulin dependent protein kinase II inhibitor 1): ExTRI2; PMID 24983969
- CDK2 (cyclin dependent kinase 2): ExTRI2; PMID 33288583
- ENPP2 (ectonucleotide pyrophosphatase/phosphodiesterase 2): ExTRI2 (1 up, 1 down); PMID 34296293
- CCL5 (C-C motif chemokine ligand 5): ExTRI2; PMID 19560465
- USP10 (ubiquitin specific peptidase 10): ExTRI2 (0 up, 3 down); PMID 34251583
- SLC17A5 (solute carrier family 17 member 5): ExTRI2; PMID 33798806
- MYOCD (myocardin): ExTRI2; PMID 29025710, 16054032
- CCNE1 (cyclin E1): ExTRI2; PMID 33288583
- HIF1A (hypoxia inducible factor 1 subunit alpha): ExTRI2, TRRUST, GEREDB (0 up, 6 down); PMID 12761217, 20136501
- COPS5 (COP9 signalosome subunit 5): ExTRI2; PMID 15688030
- CDC25A (cell division cycle 25A): ExTRI2; PMID 33288583
- IL10 (interleukin 10): ExTRI2, CytReg (4 up, 1 down); PMID 28011648, 33798806
- EPO (erythropoietin): ExTRI2, GEREDB (0 up, 2 down); PMID 12761217
- HNF4A (hepatocyte nuclear factor 4 alpha): ExTRI2 (0 up, 8 down); PMID 35695580, 31351930, 20348951
- PROM1 (prominin 1): ExTRI2; PMID 34631691
- EPAS1 (endothelial PAS domain protein 1): ExTRI2; PMID 35530114
- IL1B (interleukin 1 beta): ExTRI2; PMID 33798806
- NFATC1 (nuclear factor of activated T cells 1): ExTRI2; PMID 36700213
- ROCK2 (Rho associated coiled-coil containing protein kinase 2): ExTRI2; PMID 35796190
- NLRP3 (NLR family pyrin domain containing 3): ExTRI2; PMID 35340217
- MC5R (melanocortin 5 receptor): ExTRI2; PMID 28514752
- MAGEB2 (MAGE family member B2): ExTRI2; PMID 37002972
- CDX2 (caudal type homeobox 2): ExTRI2; PMID 33103284
- PIP (prolactin induced protein): ExTRI2 (0 up, 2 down); PMID 24983969
- RUNX2 (RUNX family transcription factor 2): ExTRI2; PMID 35676609
- ANXA8 (annexin A8): ExTRI2, TFactS (1 up, 2 down); PMID 19376120

Targets with no sign in the literature, given a positive sign by the database's default rules (17):
- PVT1 (Pvt1 oncogene): ExTRI2; PMID 31222482
- SCP2 (sterol carrier protein 2): DoRothEA_A
- FKBP5 (FKBP prolyl isomerase 5): ExTRI2; PMID 33723462
- MYLK (myosin light chain kinase): ExTRI2, NTNU Curated; PMID 23946491
- NELFCD (negative elongation factor complex member C/D): ExTRI2; PMID 33723462
- MCL1 (MCL1 apoptosis regulator, BCL2 family member): ExTRI2; PMID 28760656
- FOXO3 (forkhead box O3): ExTRI2; PMID 34318928
- G6PC1 (glucose-6-phosphatase catalytic subunit 1): DoRothEA_A
- SPRY2 (sprouty RTK signaling antagonist 2): DoRothEA_A
- PCK2 (phosphoenolpyruvate carboxykinase 2, mitochondrial): DoRothEA_A
- CASP7 (caspase 7): ExTRI2; PMID 16288037
- PEBP1 (phosphatidylethanolamine binding protein 1): ExTRI2; PMID 24481661
- PPP1R3C (protein phosphatase 1 regulatory subunit 3C): ExTRI2; PMID 16627590
- YY1 (YY1 transcription factor): ExTRI2; PMID 24481661
- TRIM25 (tripartite motif containing 25): ExTRI2; PMID 36075446
- SNAI1 (snail family transcriptional repressor 1): ExTRI2; PMID 24481661
- POMC (proopiomelanocortin): ExTRI2; PMID 25510553
